MNXR181937: aldehyde dehydrogenase [NAD(P)+]

Reaction: (11E,13E)-icosa-11,13-dienoate + NADPH = NADP(+) + dehydroabietadienal + H2O
Not balanced or not checked.
Compounds:
- (11E,13E)-icosa-11,13-dienoate (MNXM40793; metacycM:CPD-9842), C20H35O2, charge -1, SMILES CCCCCC/C=C/C=C/CCCCCCCCCC(=O)[O-]
- NADPH (MNXM738702; chebi:57783), C21H26N7O17P3, charge -4, SMILES NC(=O)C1=CN([C@@H]2O[C@H](COP(=O)([O-])OP(=O)([O-])OC[C@H]3O[C@@H](N4C=NC5=C4N=CN=C5N)[C@H](OP(=O)([O-])[O-])[C@@H]3O)[C@@H](O)[C@H]2O)C=CC1
- NADP(+) (MNXM5; chebi:58349), C21H25N7O17P3, charge -3, SMILES NC(=O)C1=CC=C[N+]([C@@H]2O[C@H](COP(=O)([O-])OP(=O)([O-])OC[C@H]3O[C@@H](N4C=NC5=C4N=CN=C5N)[C@H](OP(=O)([O-])[O-])[C@@H]3O)[C@@H](O)[C@H]2O)=C1
- dehydroabietadienal (MNXM734770; metacycM:CPD-8724), C20H28O, charge 0, SMILES CC(C)C1=CC=C2C(=C1)CCC1[C@](C)(C=O)CCC[C@]21C
- H2O (WATER; mnx:WATER), H2O, charge 0, SMILES [H]O[H]
EC numbers: 1.2.1.5 (aldehyde dehydrogenase [NAD(P)(+)])

The same reaction in each source database:
- ModelSEED rxn36627 (aldehyde dehydrogenase [NAD(P)+]; ALDEHYDE-DEHYDROGENASE-NADORNOP+-RXN.c.metaexp.CPD-8724_CPD-9842_NADP_NADPH; ALDH; aldehyde:NAD(P)+ oxidoreductase): H2O + NADP + 6 H+ + dehydroabietadienal = NADPH + 11E, 13E-eicosadienoate
